L-alanine biosynthesis I in Acinetobacter baylyi ADP1
Subsystem of OptFlux repository model iAbaylyiV4, a genome-scale metabolic model of Acinetobacter baylyi ADP1. It holds 1 reaction and 1 gene.
The model file names no subsystems; reactions are grouped by the subsystem or pathway that their identifiers have in BiGG, VMH, KEGG or MetaCyc, so a group may be only a fragment of its pathway.

reaction | equation | compartment | EC | gene rule | PMID
valine aminotransferase | l-glutamate + 2-keto-isovalerate <=> 2-oxoglutarate + l-valine | cytosol | - | ACIAD_RS02725 [ACIAD0597] | -